BMS-963272
Type: synthetic organic

Targets:
1. monoacylglycerol O-acyltransferase 2 [Mogat2] (inhibitor, inhibition; pIC50 7.7; mouse; PMID 34613725)
2. monoacylglycerol O-acyltransferase 2 [MOGAT2] (inhibitor, inhibition; pIC50 8.1; human; PMID 34613725)